Reaction catalysed:
- beta-D-mannosylphosphodecaprenol + (1->6)-alpha-D-mannosyloligosaccharide = decaprenol phosphate + (1->6)-alpha-D-mannosyl-(1->6)-alpha-D-mannosyl-oligosaccharide

This is EC 2.4.1.199, beta-mannosylphosphodecaprenol--mannooligosaccharide 6-mannosyltransferase.
Class: Transferases (EC 2.-.-.-) > Glycosyltransferases (EC 2.4.-.-) > Hexosyltransferases (EC 2.4.1.-)
Comments:
- Involved in the formation of mannooligosaccharides in the membrane of Mycobacterium smegmatis.
